Organism: Bacillus subtilis 168
Source: SubtiWiki

Genes in order:
1. yvdA (BSU_34670): unknown
2. yvdB (BSU_34660): putative anion transporter

Operon: yvdA to yvdB operon
